Complex: ARRB2-NHERF1-PTH1R complex, PTH stimulated
Organism: Mammalia
Source: CORUM 5.0

Subunits:
- ARRB2
- NHERF1
- PTH1R